# hypothetical protein (PA5472)

Organism: Pseudomonas aeruginosa PAO1
General function: transport
Specific function: transporter activity

## Gene Ontology
Function: transporter activity
Process: transport